A compound

Properties
* Formula: C26H33NO4
* Exact mass: 423.2410
* Mol weight: 423.54

Name of this compound: Militarinone C
KEGG compound C12335

Cross-references
* PubChem: 582725
* ChEBI: 31852
* KNApSAcK: C00044934
* NIKKAJI: J1.889.855A
